(R)-pantothenate biosynthesis in Dehalococcoides mccartyi (strain ATCC BAA-2100 / JCM 16839 / KCTC 5957 / BAV1)

Class: Cofactor biosynthesis

Sub-pathway: (R)-pantoate from 3-methyl-2-oxobutanoate
Step 1 of 2: 3-methyl-2-oxobutanoate hydroxymethyltransferase, gene panB (DehaBAV1_0727), UniProt A5FR68, EC 2.1.2.11
  (6R)-5,10-methylene-5,6,7,8-tetrahydrofolate + 3-methyl-2-oxobutanoate + H2O = 2-dehydropantoate + (6S)-5,6,7,8-tetrahydrofolate [RHEA:11824]
  Cofactors: Mg(2+)
  Location: Cytoplasm
  Evidence for the pathway: by sequence model

Sub-pathway: (R)-pantothenate from (R)-pantoate and beta-alanine
Step 1 of 1: Pantothenate synthetase, gene panC (DehaBAV1_0728), UniProt A5FR69, EC 6.3.2.1
  (R)-pantoate + beta-alanine + ATP = (R)-pantothenate + AMP + diphosphate + H(+) [RHEA:10912]
  Location: Cytoplasm
  Evidence for the pathway: by sequence model
